Pathway figure: Pre-crossing and post-crossing regulation of attractive and repulsive guidance Top, schematics showing commissural axons before, during, and after crossing the CNS midline (grey)
Paper: Axon Guidance at the Midline: Of Mice and Flies. Timothy A. Evans, et al. Curr Opin Neurobiol. ;20(1):79-85. PMC4128228, F2
Automatic matches of the figure's words to Homo sapiens gene names (unchecked): DCC, ROBO3, CST8, RABEP2

Caption: Pre-crossing and post-crossing regulation of attractive and repulsive guidance Top, schematics showing commissural axons before, during, and after crossing the CNS midline (grey). Bottom, enlarged schematics of pre- and post-crossing neurons indicating regulation and signaling output of axon guidance receptors. In pre-crossing fly commissural axons, Frazzled (Fra) mediates attractive signaling in response to midline-produced Netrin (Net). Fra also signals independently of Net to induce expression of commissureless (comm), a transmembrane sorting receptor that directs Robo-containing vesicles to the late endocytic pathway. After crossing, comm expression ceases and Robo is trafficked to the growth cone where it can mediate a Slit-dependent repulsive response and prevent re-crossing. Robo and Fra independently regulate crossing in fly axons. In vertebrates, the Fra homolog DCC signals Net-dependent attraction as axons approach the CNS ventral midline. Pre-crossing Slit sensitivity is antagonized by the Robo3.1 isoform of the Robo3/Rig-1 receptor. After crossing, Robo3.1 is replaced by Robo3.2, which functions alongside Robo1 (and Robo2, not shown) to prevent re-crossing. By analogy to Xenopus spinal axons, Robo1 could potentially act in post-crossing vertebrate commissural axons to silence the attractive output of DCC.
